Caption: Multidrug resistance in chronic myeloid leukemia. P-glycoprotein (Pgp) expression in chronic myeloid leukemia (CML) cells promotes tyrosine kinase inhibitors (TKI) efflux and a consequent reduction of intracellular drug concentration. On the other hand, some single nucleotide polymorphisms (SNP) may reduce Pgp drug efflux activity and then TKIs can inhibit Bcr-Abl protein. However, high intracellular drug concentration may induce Pgp mRNA transcription. Pgp may also contribute to apoptosis inhibition through IAP proteins (survivin and XIAP). Nevertheless, the new compound LQB-118 could overcome MDR through ROS induction, NFκB pathway inhibition, and IAP downregulation. Anyway CML cells release cellular microvesicles (MV) carrying oncogenic molecules whose cargo can be transferred to microenvironment cells.
Paper: Towards Comprehension of the ABCB1/P-Glycoprotein Role in Chronic Myeloid Leukemia. Raquel C. Maia, et al. Molecules. 2018 Jan;23(1):119. PMC6017716, F1
Pathway figure: Multidrug resistance in chronic myeloid leukemia
